Organism: Cupriavidus necator (Alcaligenes eutrophus) (Ralstonia eutropha)

Member: 2-methyl-aconitate isomerase, UniProt Q937N7, EC 5.3.3.-
  2-methyl-trans-aconitate = 2-methyl-cis-aconitate [RHEA:37751] PMID:11495997
  Evidence for the pathway: curator inference (PMID:11495997)
Member: Aconitate hydratase A, gene acnM, UniProt Q937N8, EC 4.2.1.3, 4.2.1.99
  citrate = D-threo-isocitrate [RHEA:10336] PMID:11495997
  (2S,3R)-3-hydroxybutane-1,2,3-tricarboxylate = 2-methyl-cis-aconitate + H2O [RHEA:17941]
  Cofactors: [4Fe-4S] cluster
  Function: Involved in the catabolism of short chain fatty acids (SCFA) via the tricarboxylic acid (TCA)(acetyl degradation route) and the 2-methylcitrate cycle I (propionate degradation route). Catalyzes the reversible isomerization of citrate to isocitrate via cis-aconitate (PubMed:11495997). Could catalyze the hydration of 2-methyl-cis-aconitate to yield (2S,3R)-2-methylisocitrate. The apo form of AcnA functions as a RNA-binding regulatory protein (By similarity).
  Evidence for the pathway: curator inference (PMID:11495997)
Member: 2-methylisocitrate lyase, gene prpB, UniProt Q937P0, EC 4.1.3.30
  (2S,3R)-3-hydroxybutane-1,2,3-tricarboxylate = pyruvate + succinate [RHEA:16809] PMID:11495997
  Cofactors: Mg(2+)
  Function: Involved in the catabolism of short chain fatty acids (SCFA) via the 2-methylcitrate cycle I (propionate degradation route). Catalyzes the thermodynamically favored C-C bond cleavage of (2R,3S)-2-methylisocitrate to yield pyruvate and succinate via an alpha-carboxy-carbanion intermediate.
  Evidence for the pathway: curator inference (PMID:11495997)
Member: 2-methylcitrate synthase, gene prpC, UniProt Q937N9, EC 2.3.3.5, 2.3.3.16
  propanoyl-CoA + oxaloacetate + H2O = (2S,3S)-2-methylcitrate + CoA + H(+) [RHEA:23780] PMID:11495997
  oxaloacetate + acetyl-CoA + H2O = citrate + CoA + H(+) [RHEA:16845] PMID:11495997
  Function: Involved in the catabolism of short chain fatty acids (SCFA) via the tricarboxylic acid (TCA)(acetyl degradation route) and via the 2-methylcitrate cycle I (propionate degradation route). Catalyzes the Claisen condensation of propionyl-CoA and oxaloacetate (OAA) to yield 2-methylcitrate (2-MC) and CoA. Also catalyzes the condensation of oxaloacetate with acetyl-CoA but with a lower efficiency.
  Evidence for the pathway: curator inference (PMID:11495997)
Member: 2-methylcitrate dehydratase, gene prpD, UniProt Q937N6, EC 4.2.1.79, 4.2.1.3
  (2S,3S)-2-methylcitrate = 2-methyl-cis-aconitate + H2O [RHEA:17725]
  citrate = D-threo-isocitrate [RHEA:10336]
  Evidence for the pathway: curator inference (PMID:11495997)

Pathway: propanoate degradation (organic acid metabolism) in Cupriavidus necator (Alcaligenes eutrophus) (Ralstonia eutropha).
